Capsule polysaccharide biosynthesis in Mycobacterium leprae (strain TN)

Class: Capsule biogenesis

Member: Glucose-1-phosphate adenylyltransferase, gene glgC (ML1069), UniProt Q9CCA8, EC 2.7.7.27
  alpha-D-glucose 1-phosphate + ATP + H(+) = ADP-alpha-D-glucose + diphosphate [RHEA:12120]
  Function: Involved in the biosynthesis of ADP-glucose, a building block, required in the biosynthesis of maltose-1-phosphate (M1P) and in the elongation reactions to produce linear alpha-1,4-glucans. Catalyzes the reaction between ATP and alpha-D-glucose 1-phosphate (G1P) to produce pyrophosphate and ADP-Glc.
  Evidence for the pathway: curator inference
